Reaction: NADH (MNXM10) + 2,4-didehydro-3-deoxy-L-rhamnonate (MNXM12042) + H(+) (MNXM1) = 2-dehydro-3-deoxy-L-fuconate (MNXM4285) + NAD(+) (MNXM8)
Mass and charge balanced.
Compounds:
- NADH (MNXM10; chebi:57945), C21H27N7O14P2, charge -2, SMILES NC(=O)C1=CN([C@@H]2O[C@H](COP(=O)([O-])OP(=O)([O-])OC[C@H]3O[C@@H](N4C=NC5=C4N=CN=C5N)[C@H](O)[C@@H]3O)[C@@H](O)[C@H]2O)C=CC1
- 2,4-didehydro-3-deoxy-L-rhamnonate (MNXM12042; chebi:131847), C6H7O5, charge -1, SMILES C[C@H](O)C(=O)CC(=O)C(=O)[O-]
- H(+) (MNXM1; mnx:PROTON), H, charge 1, SMILES [H+]
- 2-dehydro-3-deoxy-L-fuconate (MNXM4285; chebi:37448), C6H9O5, charge -1, SMILES C[C@H](O)[C@@H](O)CC(=O)C(=O)[O-]
- NAD(+) (MNXM8; chebi:57540), C21H26N7O14P2, charge -1, SMILES NC(=O)C1=CC=C[N+]([C@@H]2O[C@H](COP(=O)([O-])OP(=O)([O-])OC[C@H]3O[C@@H](N4C=NC5=C4N=CN=C5N)[C@H](O)[C@@H]3O)[C@@H](O)[C@H]2O)=C1

The same reaction in each source database:
- KEGG: 2-Dehydro-3-deoxy-L-fuconate + NAD+ <=> 2,4-Diketo-3-deoxy-L-fuconate + NADH + H+
- MetaCyc: 2-dehydro-3-deoxy-L-fuconate + NAD+ => 2,4-didehydro-3-deoxy-L-fuconate + NADH + H+
- Rhea: 2-dehydro-3-deoxy-L-fuconate + NAD(+) = 2,4-didehydro-3-deoxy-L-rhamnonate + NADH + H(+)
- ModelSEED: NAD + 2-Dehydro-3-deoxy-L-fuconate = NADH + H+ + L-2,4-diketo-3-deoxyrhamnonate

Names: 2-dehydro-3-deoxy-L-fuconate:NAD+ 4-oxidoreductase; 2-dehydro-3-deoxy-L-fuconate 4-dehydrogenase
EC numbers: 1.1.1.434 (2-dehydro-3-deoxy-L-fuconate 4-dehydrogenase)
Source identifiers: KEGG R10690, MetaCyc RXN-22641, Rhea 75191, ModelSEED rxn40432
MetaNetX MNXR114010
